1-hydroxy-6,6,9-trimethyl-3-pentyl-6a,7,8,10a-tetrahydro-6H-benzo[c]chromene-2-carboxylic acid (cpd24740) in ModelSEED biochemistry

formula C22H29O4, charge -1, mass 358.0; SMILES CCCCCc1cc2c(c(O)c1C(=O)[O-])[C@@H]1C=C(C)CC[C@H]1C(C)(C)O2; InChIKey UCONUSSAWGCZMV-HZPDHXFCSA-M

Synonyms: (6aR,10aR)-1-hydroxy-6,6,9-trimethyl-3-pentyl-6a,7,8,10a-tetrahydro-6H-benzo[c]chromene-2-carboxylate; Delta(1)-tetrahydrocannabinolate; Delta(9)-THCA; Delta(9)-tetrahydrocannabinolate; THCA; delta9-tetrahydrocannabinolate; delta9-tetrahydrocannabinolic acid

MetaCyc CPD-7169; ChEBI 66963

Formed in:
- O2 + CBGA => H2O2 + 1-hydroxy-6,6,9-trimethyl-3-pentyl-6a,7,8,10a-tetrahydro-6H-benzo[c]chromene-2-carboxylic acid (rxn24479, EC 1.21.3.7, 1.3.3.-)
- O2 + CBNRA => H2O2 + 1-hydroxy-6,6,9-trimethyl-3-pentyl-6a,7,8,10a-tetrahydro-6H-benzo[c]chromene-2-carboxylic acid (rxn50268)
Consumed in:
- H+ + 1-hydroxy-6,6,9-trimethyl-3-pentyl-6a,7,8,10a-tetrahydro-6H-benzo[c]chromene-2-carboxylic acid => CO2 + Dronabinol (rxn24482)
- O2 + 1-hydroxy-6,6,9-trimethyl-3-pentyl-6a,7,8,10a-tetrahydro-6H-benzo[c]chromene-2-carboxylic acid => 2 H2O + cannabinolate (rxn58945)